Chlorophyll biosynthesis (light-independent) in Anthoceros angustus (Hornwort) (Anthoceros formosae)

Class: Porphyrin-containing compound metabolism

Member: Light-independent protochlorophyllide reductase subunit B, gene chlB, UniProt Q85AC2, EC 1.3.7.7
  chlorophyllide a + oxidized 2[4Fe-4S]-[ferredoxin] + 2 ADP + 2 phosphate = protochlorophyllide a + reduced 2[4Fe-4S]-[ferredoxin] + 2 ATP + 2 H2O [RHEA:28202]
  Cofactors: [4Fe-4S] cluster
  Location: Plastid, chloroplast
  Evidence for the pathway: by sequence model
Member: Light-independent protochlorophyllide reductase iron-sulfur ATP-binding protein, gene chlL, UniProt Q85A82, EC 1.3.7.7
  chlorophyllide a + oxidized 2[4Fe-4S]-[ferredoxin] + 2 ADP + 2 phosphate = protochlorophyllide a + reduced 2[4Fe-4S]-[ferredoxin] + 2 ATP + 2 H2O [RHEA:28202]
  Cofactors: [4Fe-4S] cluster
  Location: Plastid, chloroplast
  Evidence for the pathway: by sequence model
Member: Light-independent protochlorophyllide reductase subunit N, gene chlN, UniProt Q85A72, EC 1.3.7.7
  chlorophyllide a + oxidized 2[4Fe-4S]-[ferredoxin] + 2 ADP + 2 phosphate = protochlorophyllide a + reduced 2[4Fe-4S]-[ferredoxin] + 2 ATP + 2 H2O [RHEA:28202]
  Cofactors: [4Fe-4S] cluster
  Location: Plastid, chloroplast
  Function: Component of the dark-operative protochlorophyllide reductase (DPOR) that uses Mg-ATP and reduced ferredoxin to reduce ring D of protochlorophyllide (Pchlide) to form chlorophyllide a (Chlide). This reaction is light-independent. The NB-protein (ChlN-ChlB) is the catalytic component of the complex.
  Evidence for the pathway: by sequence model
